Reaction: D-arabinono-1,5-lactone + H(+) + NADPH = D-arabinose + NADP(+)
Mass and charge balanced.
Compounds:
- D-arabinono-1,5-lactone (MNXM1378695; chebi:194242), C5H8O5, charge 0, SMILES O=C1OC[C@@H](O)[C@@H](O)[C@@H]1O
- H(+) (MNXM1; mnx:PROTON), H, charge 1, SMILES [H+]
- NADPH (MNXM738702; chebi:57783), C21H26N7O17P3, charge -4, SMILES NC(=O)C1=CN([C@@H]2O[C@H](COP(=O)([O-])OP(=O)([O-])OC[C@H]3O[C@@H](N4C=NC5=C4N=CN=C5N)[C@H](OP(=O)([O-])[O-])[C@@H]3O)[C@@H](O)[C@H]2O)C=CC1
- D-arabinose (MNXM544; chebi:46994), C5H10O5, charge 0, SMILES OC1OC[C@@H](O)[C@@H](O)[C@@H]1O
- NADP(+) (MNXM5; chebi:58349), C21H25N7O17P3, charge -3, SMILES NC(=O)C1=CC=C[N+]([C@@H]2O[C@H](COP(=O)([O-])OP(=O)([O-])OC[C@H]3O[C@@H](N4C=NC5=C4N=CN=C5N)[C@H](OP(=O)([O-])[O-])[C@@H]3O)[C@@H](O)[C@H]2O)=C1

The same reaction in each source database:
- Rhea: D-arabinose + NADP(+) = D-arabinono-1,5-lactone + NADPH + H(+)

Names: L-fucose dehydrogenase
EC numbers: 1.1.1.435 (L-fucose dehydrogenase)
Source identifiers: Rhea 75267
MetaNetX MNXR202249
